GET4-GET5 transmembrane domain recognition complex
Organism: Saccharomyces cerevisiae S288C
Complex Portal accession: CPX-1861
Also called: TRC complex

Escorts newly-synthesised tail-anchored proteins to GET3 (Q12154) for insertion into the endoplasmic reticulum membrane through the GET complex (CPX-956). The complex acts both as an active tethering device that brings GET3 into proximity with its substrates and enzymatically activates GET3 for transmembrane domain recognition. The complex may contain additional heat-shock domain proteins, and it is unclear how many of these are bound at any one time.

Gene Ontology: TRC complex (GO:0072380); posttranslational protein targeting to endoplasmic reticulum membrane (GO:0006620); cytosol (GO:0005829); protein carrier activity (GO:0140597)

Components:
1. HSP104 (Heat shock protein 104, UniProt P31539)
2. YBR137W (UPF0303 protein YBR137W, UniProt P38276)
3. SGT2 (Small glutamine-rich tetratricopeptide repeat-containing protein 2, UniProt Q12118)
4. GET4 (Golgi to ER traffic protein 4, UniProt Q12125), 1 copy
5. MDY2 (Ubiquitin-like protein MDY2, UniProt Q12285), 1 copy

PDB structures: 2wpv, 3LKU
Evidence: physical interaction evidence used in manual assertion (ECO:0000353); intact:EBI-16594741
References: PMID 20850366